Other (pathway)

ModelSEED model template for human. Each reaction is followed by the functional roles that bring it into a model.

H2O + GTP => Formate + H+ + 7,8-Dihydroneopterin 3'-triphosphate (rxn00299; conditional)
  requires: GTP cyclohydrolase I (EC 3.5.4.16) type 1 OR GTP cyclohydrolase I (EC 3.5.4.16) type 2
H2O [inside] + ATP [inside] + Zn2+ [outside] => ADP [inside] + Phosphate [inside] + Zn2+ [inside] + H+ [inside] (rxn05150; conditional)
  requires: Zinc ABC transporter, inner membrane permease protein ZnuB AND Zinc ABC transporter, periplasmic-binding protein ZnuA AND Zinc ABC transporter, ATP-binding protein ZnuC
H+ [outside] + Riboflavin [outside] <=> H+ [inside] + Riboflavin [inside] (rxn05645; conditional)
  requires: Substrate-specific component RibU of riboflavin ECF transporter